Ifna13
Organism: Mus musculus
Protein name: Interferon alpha-13

Receptors in cell-cell communication lists:
Ifnar1 (Interferon alpha/beta receptor 1): listed by Cain 2020, ConnectomeDB2025, OmniPath ligrecextra; inferred from the human pair; stimulation; PMID 21856167, 8181059, 1834641, 17174979, 7623815, 11698684, 7592797, 21854986, 7932753, 23331499, 9334213
Ifnar2 (Interferon alpha/beta receptor 2): listed by Cain 2020, ConnectomeDB2025, OmniPath ligrecextra; inferred from the human pair; stimulation; PMID 21856167, 10984492, 10395669, 10339405, 11278538, 11888273, 17001036, 17174979, 21854986, 7623815, 11698684, 8969169, 20496919, 8181059, 21819146, 18027911, 23331499
Ifnar1+Ifnar2: listed by CellChatDB v2; IFN-I signalling; secreted signaling; KEGG: mmu04060